Ligand: compound 35 [PMID: 20684608]
Type: synthetic organic

Targets:
large tumor suppressor kinase 2 [LATS2] (inhibitor, inhibition; human; PMID 20684608)
Rho associated coiled-coil containing protein kinase 1 [ROCK1] (inhibitor, inhibition; pIC50 8.0; human; PMID 20684608)
Rho associated coiled-coil containing protein kinase 2 [ROCK2] (inhibitor, inhibition; pIC50 9.0; human; PMID 20684608)
Serine/threonine kinase 38 [STK38] (inhibitor, inhibition; human; PMID 20684608)